MNXR101295: reaction in the MetaNetX namespace

Reaction: 2 UDP (MNXM1102128) + N2bdl4fn4m2masn (MNXM164986) = 2 UDP-N-acetyl-alpha-D-glucosamine (MNXM1104529) + L4fn4m2masn (MNXM162679)
Not balanced or not checked.
Compounds:
- UDP (MNXM1102128; chebi:58223), C9H11N2O12P2, charge -3, SMILES O=C1C=CN([C@@H]2O[C@H](COP(=O)([O-])OP(=O)([O-])[O-])[C@@H](O)[C@H]2O)C(=O)N1
- N2bdl4fn4m2masn (MNXM164986; biggM:n2bdl4fn4m2masn)
- UDP-N-acetyl-alpha-D-glucosamine (MNXM1104529; chebi:57705), C17H25N3O17P2, charge -2, SMILES CC(=O)N[C@H]1[C@@H](OP(=O)([O-])OP(=O)([O-])OC[C@H]2O[C@@H](N3C=CC(=O)NC3=O)[C@H](O)[C@@H]2O)O[C@H](CO)[C@@H](O)[C@@H]1O
- L4fn4m2masn (MNXM162679; biggM:l4fn4m2masn)

The same reaction in each source database:
- BiGG M1613N1614N3T2g: 2 H+ + 2 UDP C9H11N2O12P2 + N2bdl4fn4m2masn[g] = 2 UDP-N-acetyl-D-glucosamine + L4fn4m2masn[g]
